Organism: Homo sapiens
Source: OmniPath curated transcription factor targets

Targets, with the resources that list them (2):
- RNF8 (ring finger protein 8): CollecTRI, TRRUST; PMID 22531782
- CD79A (CD79a molecule): CollecTRI, SIGNOR, TRRUST; PMID 23071088

Transcription factor: CHD4 (chromodomain helicase DNA binding protein 4)
